# 5-(4-Hydroxyphenyl)-3-oxovalero-delta-lactone + H2O <=> 5-Hydroxy-5-(4-hydroxyphenyl)-3-oxopentanoate
KEGG reaction R13077

Equation:
5-(4-Hydroxyphenyl)-3-oxovalero-delta-lactone + H2O <=> 5-Hydroxy-5-(4-hydroxyphenyl)-3-oxopentanoate

Compounds:
- H2O (C00001, H2O)
- 5-(4-Hydroxyphenyl)-3-oxovalero-delta-lactone (C22570, C11H10O4)
- 5-Hydroxy-5-(4-hydroxyphenyl)-3-oxopentanoate (C22571, C11H12O5)

Substrate-product pairs:
- 5-(4-Hydroxyphenyl)-3-oxovalero-delta-lactone / 5-Hydroxy-5-(4-hydroxyphenyl)-3-oxopentanoate (RC01505)

Pathways:
- Degradation of flavonoids (map00946)

Orthologs:
- naringenin degradation protein FdeB (fdeB, K26184)

Comment:
- hydrolase
- unclear reaction

References:
- Maria Marin A et al. Genetic and functional characterization of a novel meta-pathway for degradation of naringenin in Herbaspirillum seropedicae SmR1. Environ Microbiol 18:4653-4661 (2016) PMID:27059806
